Olfr952 (MGI:MGI:3030786)
GO-CAM causal activity model. Organism: Mus musculus.

Annotated activities:
- Or8g33 acts causally upstream of or within G protein-coupled receptor signaling pathway [sequence alignment: PMID 14611657]
- Or8g33 acts causally upstream of or within sensory perception of smell [sequence alignment: PMID 14611657]
- Or8g33 has olfactory receptor activity [sequence alignment: PMID 14611657]
Other statements:
- Or8g33 (located in membrane) [sequence alignment: PMID 14611657]